MRS 1191
organism not stated, Comparative Toxicogenomics Database, MeSH C107728

MRS 1191 results in decreased activity of protein:
- ADORA3 (PMID 15345477)

Interactions in context:
- MRS 1191 binds to and results in decreased activity of ADORA3 protein (PMID 11992407, 16011860, 23650147)
